Organism: Homo sapiens
Source: PanglaoDB, cell type

Members (31):
- ACKR2, ADAM19, ASCL2, CD4, CDX2, CGB8, CYP24A1, DLX3, ELF5, ERVFRD-1, GCM1, HAND1, HLA-G, HOPX, IGF2, INHBA, KRT7, LIF, MLANA, PARP1, PERP, PHLDA2, PTHLH, S100P, SERPINE1, SIGLEC6, SIRT1, STAR, TFEB, TNFRSF9, TTPA

Category: Trophoblast cells